# SNRNP35
Organism: Homo sapiens
Identifier: Q16560
Protein name: U11/U12 small nuclear ribonucleoprotein 35 kDa protein

Regulation collected from pathway and interaction resources:
1. Signalling regulators without a cited paper, each activates SNRNP35: EDN1, GHRL, KNG1, NPY, OXT, SST [KEGG]

Intercellular roles and location: intracellular